TMEM17
Organism: Homo sapiens
Identifier: Q86X19
Protein name: Transmembrane protein 17

Regulation collected from pathway and interaction resources:
- FOXP3 (Forkhead box protein P3) regulates transcription of TMEM17 [HTRIdb; PMID 20554955]
- Binding partners, no direction known: YIF1A [HuRI, IntAct; PMID 32296183]

Intercellular roles and location: intracellular, transmembrane